A compound

Properties
* Formula: C17H19NO3
* Exact mass: 285.1365
* Mol weight: 285.34

Reactions
* (E,E)-Piperoyl-CoA + Piperidine <=> CoA + this compound (R03994, EC 2.3.1.145)

Pathways
* Tropane, piperidine and pyridine alkaloid biosynthesis (map00960)
* Biosynthesis of alkaloids derived from ornithine, lysine and nicotinic acid (map01064)

Classification
* Phytochemical compounds > Alkaloids > Alkaloids derived from lysine > Piperidine alkaloids
* Secondary metabolites in pathway maps [br08011.html] > Biosynthetic pathways and modules of secondary metabolites

The compound described above: Piperine
KEGG compound C03882
Also called: N-[(E,E)-Piperoyl]-piperidine; 1-Piperoyl-piperidine

Cross-references
* CAS: 94-62-2
* PubChem: 6615
* KNApSAcK: C00002065
* PDB-CCD: AYR[PDBj]
* NIKKAJI: J4.701E
